# Ribosomal RNA small subunit methyltransferase F (rsmF, b1835, UniProt P76273); also called 16S rRNA m5C1407 methyltransferase, rRNA (cytosine-C(5)-)-methyltransferase rsmF

Organism: Escherichia coli K-12 MG1655
EC: 2.1.1.178, 2.1.1.-
Location: Cytoplasm (Potential)
General function: Translation, ribosomal structure and biogenesis
Specific function: Specifically methylates the cytosine at position 1407 (m5C1407) of 16S rRNA

## Metabolites
S-Adenosylhomocysteine

## Gene Ontology
Function: binding; catalytic activity; methyltransferase activity; nucleic acid binding; RNA binding; S-adenosylmethionine-dependent methyltransferase activity; transferase activity; transferase activity, transferring one-carbon groups
Process: cellular macromolecule metabolic process; macromolecule metabolic process; metabolic process; ncRNA metabolic process; RNA metabolic process; rRNA metabolic process; rRNA processing

## References
PMID 16678201, PMID 9278503, PMID 16793063, PMID 16738553, PMID 9097040